Relations between molecules in a Homo sapiens pathway from HumanCyc.
The pairs below are inferred automatically from reactions and complexes. Any citations are for those, not for the pair itself.

- (2S,3S,6R)-3-Hydroxy-2-methyl-6-((3R,5S,7R,8R,9S,10S,12S,13R,14S,17R)-3,7,12-trihydroxy-10,13-dimethylhexadecahydro-1H-cyclopenta[a]phenanthren-17-yl)heptanoic acid affects CYP2B6 [PMID 10997944, 15155557].
- bupropion is consumed under control of CYP2A6, CYP2S1, CYP2U1, CYP4X1 [PMID 3107223, 3931955, 6406469, 9378846, 11454731, 15081921]; CYP2B6 [PMID 3107223, 3931955, 6406469, 9378846, 10997944, 11454731 and 25 more].
- hydrogen donor is used to produce acceptor [PMID 3107223, 3931955, 6406469, 9378846, 10027795, 11050152 and 4 more]; Erythrohydrobupropion [PMID 3107223, 3931955, 6406469, 9378846, 11454731, 15081921].
- bupropion is used to produce Erythrohydrobupropion, Hydroxybupropion, acceptor [PMID 3107223, 3931955, 6406469, 9378846, 11454731, 15081921]; 3-chlorobenzoate [PMID 3107223, 6406469, 8830063, 9378846].
- Each of CYP2A6, CYP2S1, CYP2U1, CYP4X1 controls production of Hydroxybupropion [PMID 3107223, 3931955, 6406469, 9378846, 11454731, 15081921].
- CYP2B6 controls production of Hydroxybupropion [PMID 3107223, 3931955, 6406469, 9378846, 10997944, 11454731 and 9 more].
- hydrogen donor reacts with bupropion [PMID 3107223, 3931955, 6406469, 9378846, 11454731, 15081921].
- 3-chlorobenzoate reacts with glycine zwitterion [PMID 3107223, 6406469, 9378846].

Genes (5): CYP2A6, CYP2B6, CYP2S1, CYP2U1, CYP4X1
Small molecules (8): (2S,3S,6R)-3-Hydroxy-2-methyl-6-((3R,5S,7R,8R,9S,10S,12S,13R,14S,17R)-3,7,12-trihydroxy-10,13-dimethylhexadecahydro-1H-cyclopenta[a]phenanthren-17-yl)heptanoic acid; 3-chlorobenzoate; Erythrohydrobupropion; Hydroxybupropion; acceptor; bupropion; glycine zwitterion; hydrogen donor

Pathway: bupropion degradation